Interaction role between TRIM family and Akt signaling pathway in GI cancer
Exploring the Mechanisms, Biomarkers, and Therapeutic Targets of TRIM Family in Gastrointestinal Cancer. Chunyan Weng, et al. Drug Des Devel Ther. 2024;18(NA). PMC11626976, F2

The interaction role between TRIM family and Akt signaling pathway in GI cancer. When growth factors induce PI3K activation, it triggers the activation of PIP3. The tumor suppressor PTEN exerts inhibitory control over PIP3 levels, thereby negatively modulating the Akt signaling cascade. PIP3-mediated recruitment and subsequent activation of PDK1 leads the activation of Akt, further stimulating the activity of mammalian target of mTORC1. Subsequently, Akt signaling fosters the upregulation of target gene expression. Furthermore, TRIM protein regulates the regulator of Akt signaling pathway

Candidate Homo sapiens genes, from OCR of the figure and alias matching: TRIM24, PTEN, TRIM59, TRIM27, PDK1, TRIM32, TRIM14, TRIM44
